EC 1.5.1.5, methylenetetrahydrofolate dehydrogenase (NADP+) (SABIO-RK enzyme)
Other names: 5,10-methylenetetrahydrofolate:NADP+ oxidoreductase; N5,N10-methylenetetrahydrofolate dehydrogenase; 5,10-methylenetetrahydrofolate:NADP oxidoreductase; 5,10-methylenetetrahydrofolate dehydrogenase; methylenetetrahydrofolate dehydrogenase; methylenetetrahydrofolate dehydrogenase (NADP)
Class: Oxidoreductases > Acting on the CH-NH group of donors > With NAD(+) or NADP(+) as acceptor

Reactions measured:
- NADP+ + 5,10-Methylenetetrahydrofolate <-> H+ + NADPH + 5,10-Methenyltetrahydrofolate
- NAD+ + 5,10-Methylenetetrahydrofolate <-> NADH + H+ + 5,10-Methenyltetrahydrofolate
- NADP+ + 5,6,7,8-Tetrahydrofolate <-> H+ + NADPH + Dihydrofolate